Drug group: Suvecaltamide
KEGG drug group DG03155

Members
D12061  Suvecaltamide (USAN)
D12062  Suvecaltamide hydrocloride (USAN)
